MNXR148224: secologanin synthase

Reaction: loganin (MNXM1570) + a reduced flavin (MNXM728238) + O2 (MNXM735438) = an oxidized flavin (MNXM729100) + secologanin (MNXM823) + 2 H2O (WATER)
Not balanced or not checked.
Compounds:
- loganin (MNXM1570; chebi:15771), C17H26O10, charge 0, SMILES COC(=O)C1=CO[C@@H](O[C@@H]2O[C@H](CO)[C@@H](O)[C@H](O)[C@H]2O)[C@@H]2[C@@H](C)[C@@H](O)C[C@H]12
- a reduced flavin (MNXM728238; chebi:62787), C12H11N4O2*, charge 0, SMILES [*]N1C2=CC(C)=C(C)C=C2NC2=C1NC(=O)NC2=O
- O2 (MNXM735438; chebi:15379), O2, charge 0, SMILES O=O
- an oxidized flavin (MNXM729100; chebi:60531), C12H8N4O2*, charge -1, SMILES [*]N1C2=CC(C)=C(C)C=C2N=C2C(=O)[N-]C(=O)N=C21
- secologanin (MNXM823; chebi:18002), C17H24O10, charge 0, SMILES C=C[C@H]1[C@H](O[C@@H]2O[C@H](CO)[C@@H](O)[C@H](O)[C@H]2O)OC=C(C(=O)OC)[C@H]1CC=O
- H2O (WATER; mnx:WATER), H2O, charge 0, SMILES [H]O[H]
EC numbers: 1.14.19.62 (secologanin synthase)

The same reaction in each source database:
- MetaCyc 1.3.3.9-RXN: loganin + dioxygen + a reduced [NADPH-hemoprotein reductase] => secologanin + 2 H2O + an oxidized [NADPH-hemoprotein reductase]
